MNXR187183: reaction in the MetaNetX namespace

Reaction: a 2-(long-chain-fatty acyl)-trehalose (MNXM163656) + a mycolipenoyl-CoA (MNXM164474) = CoA (MNXM727276) + CPD-18565 (MNXM744303)
Not balanced or not checked.
Compounds:
- a 2-(long-chain-fatty acyl)-trehalose (MNXM163656; metacycM:CPD-18702), C27H49O12*, charge 0, SMILES [*]CCCCCCCCCCCCCCC(=O)O[C@H]1[C@@H](O[C@H]2O[C@H](CO)[C@@H](O)[C@H](O)[C@H]2O)O[C@H](CO)[C@@H](O)[C@@H]1O
- a mycolipenoyl-CoA (MNXM164474; metacycM:Mycolipenyl-CoA), C47H79N7O17P3S*, charge -4, SMILES [*]CCCCCCCCCCCCCCCCC[C@H](C)C[C@H](C)/C=C(\C)C(=O)SCCNC(=O)CCNC(=O)[C@H](O)C(C)(C)COP(=O)([O-])OP(=O)([O-])OC[C@H]1O[C@@H](N2C=NC3=C2N=CN=C3N)[C@H](O)[C@@H]1OP(=O)([O-])[O-]
- CoA (MNXM727276; chebi:57287), C21H32N7O16P3S, charge -4, SMILES CC(C)(COP(=O)([O-])OP(=O)([O-])OC[C@H]1O[C@@H](N2C=NC3=C2N=CN=C3N)[C@H](O)[C@@H]1OP(=O)([O-])[O-])[C@@H](O)C(=O)NCCC(=O)NCCS
- CPD-18565 (MNXM744303; seedM:cpd36836), C53H96O13*2, charge 0, SMILES [*]CCCCCCCCCCCCCCCCC[C@H](C)C[C@H](C)/C=C(\C)C(=O)O[C@H]1[C@H](O)[C@@H](CO)O[C@H](O[C@H]2O[C@H](CO)[C@@H](O)[C@H](O)[C@H]2O)[C@@H]1OC(=O)CCCCCCCCCCCCCC[*]
EC numbers: 2.3.1.cy

The same reaction in each source database:
- ModelSEED rxn46966: Mycolipenyl-CoA + CPD-18702 = CoA + CPD-18565
